# bromodomain-containing protein 2
KEGG ortholog K08871
Symbol: BRD2

Functional classification
* KEGG Orthology (KO) > Brite Hierarchies > Protein families: metabolism > Protein kinases
* KEGG Orthology (KO) > Brite Hierarchies > Protein families: genetic information processing > Chromosome and associated proteins
* Protein kinases > Serine/threonine kinases: Other > BRD family [OT]
* Chromosome and associated proteins > Eukaryotic type > Chromatin remodeling factors > Other chromatin remodeling factors

Genes in model organisms
* Homo sapiens (human): BRD2
* Mus musculus (house mouse): Brd2
* Rattus norvegicus (rat): Brd2
* Danio rerio (zebrafish): brd2a

References
* Peng J et al. Brd2 is a TBP-associated protein and recruits TBP into E2F-1 transcriptional complex in response to serum stimulation. Mol Cell Biochem 294:45-54 (2007) doi:10.1007/s11010-006-9223-6
* LeRoy G et al. The double bromodomain proteins Brd2 and Brd3 couple histone acetylation to transcription. Mol Cell 30:51-60 (2008) doi:10.1016/j.molcel.2008.01.018
